Curated chemical-gene interactions, Comparative Toxicogenomics Database
Organism: Bos taurus

Interactions in context:
- the compound inhibits the reaction [perhydroxyl radical results in decreased activity of ALPI protein] (PMID 17705259)
- the compound inhibits the reaction [Reactive Oxygen Species results in decreased activity of ALPI protein] (PMID 17705259)

Compound: entacapone (MeSH C071192)
